Ligand: cicaprost
Type: synthetic organic

Targets:
EP1 receptor [PTGER1] (agonist, full agonist; pKi 5.9; human; PMID 10634944)
EP2 receptor [Ptger2] (agonist, full agonist; pKi 5.9; mouse; PMID 9313928)
EP3 receptor [Ptger3] (agonist, full agonist; pKi 6.8; mouse; PMID 9313928)
EP3 receptor [PTGER3] (agonist, full agonist; pKi 6.6; human; EP3-III isoform; PMID 10634944)
EP4 receptor [PTGER4] (agonist, full agonist; pKi 7.4; human; PMID 10634944)
IP receptor [PTGIR] (agonist, full agonist, selective; pKi 7.8; human; PMID 10634944)
IP receptor [Ptgir] (agonist, full agonist; pKi 8.0; mouse; PMID 9313928)